hinokinin biosynthesis

Organisms with evidence: Sinopodophyllum hexandrum, Podophyllum peltatum
Source: MetaCyc

Identifier: PWY-7630
Pathway class: Lignan Biosynthesis
Linked pathways: (-)-matairesinol -> matairesinol biosynthesis
Expected taxonomic range: Magnoliopsida
Expected taxonomic range: Magnoliopsida

Steps:
1. (-)-matairesinol + a reduced [NADPH-hemoprotein reductase] + oxygen => (-)-pluviatolide + an oxidized [NADPH-hemoprotein reductase] + 2 H2O (EC 1.14.19.72; RXN-16360)
   enzyme: pluviatolide synthase [Sinopodophyllum hexandrum], encoded by CYP719A23 (L7T8H2)
   enzyme: pluviatolide synthase [Podophyllum peltatum], encoded by CYP719A24 (L7T720)
2. (-)-pluviatolide + a reduced [NADPH-hemoprotein reductase] + oxygen => hinokinin + an oxidized [NADPH-hemoprotein reductase] + 2 H2O (EC 1.14.19.-; RXN-16362)
   enzyme: hinokinin synthase, gene not recorded

Genes (2): CYP719A23, CYP719A24
